Automatic matches of the figure's words to Homo sapiens gene names (unchecked): HMGB1, TLR4, TLR2, TLR9

Caption: Activation of PPRs in cardiomyocytes by DAMPs during myocardial I/R injury. Cardiomyocytes express a variety of PRRs including transmembrane receptors such as TLRs and CLRs, and cytoplasmic receptors such as NLRs. During myocardial I/R, DAMP molecules including HSP60, HSP72, HSC70 and HMGB1 can be released from ischemic cardiomyocytes, as well as cardiomyocytes undergoing lysis, necrosis and apoptosis. The release of HSP60, HSP72 and HSC70 is dependent on exosomes and/or lipid rafts, but not the classical secretory pathway. All the above DAMPs have been demonstrated to be able to activate TLR4 in cardiomyocytes. HSP72, but not HSP60, were shown to be able to activate TLR2 in cardiomyocytes. The activation of TLR2 and TLR9 by HMGB1 was demonstrated by studies in immune cells, but remains to be examined in cardiomyocytes. Endogenous DAMPs for other TLR subtypes, NLRs and CLRs remain unclear, though their expression has been recognized. The activation of cardiomyocyte TLR4, TLR2 and TLR9 results in NF-kB activation, which subsequently leads to inflammation, cardiac dysfunction and apoptotic effects. The activation of NLRs majorly results in the formation of inflammasome, which activates caspase-1 and trigger inflammation.
Paper: Innate immunity and cardiomyocytes in ischemic heart disease. Li Lin, et al. Life Sci. ;100(1):1-8. PMC3970925, F1
Pathway figure: Activation of PPRs in cardiomyocytes by DAMPs during myocardial I/R injury
